RELN: innate immunity interactions
Curated in InnateDB. Organism: Homo sapiens.

DNMT1 interacts with RELN (physical association; RELN dna). chromatin immunoprecipitation assay, frontal lobe, PMID 28229923
MECP2 interacts with RELN (physical association; RELN dna). chromatin immunoprecipitation assay, frontal lobe, PMID 28229923
RELN physically interacts with SQSTM1 (physical interaction). pull down, epithelial cell, kidney cell line, PMID 14702098